Organism: Homo sapiens
Cofactors: Calcium, Magnesium
EC: 3.7.1.2
Copies in the complex: 2

Reactions catalysed
4-Fumarylacetoacetic acid + Water => Acetoacetic acid + Fumaric acid

Enzyme or complex: Fumarylacetoacetase (FAH, UniProt P16930)